An enzyme

Reaction:
- ATP + L-threonine = ADP + O-phospho-L-threonine

Reactions in KEGG:
- L-Threonine + ATP <=> L-Threonine O-3-phosphate + ADP (R06531)

Substrates:
- ATP; L-threonine

Products:
- ADP; O-phospho-L-threonine

Pathways:
- Porphyrin metabolism (map00860)
- Metabolic pathways (map01100)

This enzyme is L-threonine kinase.
EC 2.7.1.177
Class: Transferases > Transferring phosphorus-containing groups > Phosphotransferases with an alcohol group as acceptor
Systematic name: ATP:L-threonine O3-phosphotransferase
Also called: PduX

Comment:
- The enzyme is involved in the de novo synthesis of adenosylcobalamin. It is specific for ATP and free L-threonine. In the bacterium Salmonella enterica the activity with CTP, GTP, or UTP is 6, 11, and 3% of the activity with ATP.

Orthologs:
- L-threonine kinase (pduX, K16651)

History:
- EC 2.7.1.177 created 2012

References:
- Fan C and Bobik TA. The PduX enzyme of Salmonella enterica is an L-threonine kinase used for coenzyme B12 synthesis. J Biol Chem 283:11322-9 (2008) PMID:18308727
- Fan C et al. Kinetic and functional analysis of L-threonine kinase, the PduX enzyme of Salmonella enterica. J Biol Chem 284:20240-8 (2009) PMID:19509296
